Folding and Quality Control of Glycoproteins
Folding and Quality Control of Glycoproteins. Tadashi Suzuki, et al. Comprehensive Glycoscience. 2021 :1-28. PMC7258711, F3

Glycoprotein ERQC/ERAD system in mammalian cells. Immediately after transfer of the N-glycan to the nascent polypeptide by OST, the non-reducing end Glc is removed by the action of α-glucosidase I. That reaction is followed by the action of α-glucosidase II, which removes the middle Glc residue, thus generating the mono-glucosylated core glycan. Calnexin (CNX) or calreticulin (CRT), depending upon the accessibility to the location of the glycan, are associated with the mono-glucosylated glycan. This interaction affords time for the proteins to mature with the aid of various lumenal chaperones. At the same time, the CNX/CRT-binding protein, ERp57, provides assistance in forming the correct disulfide bond while being associated with CNX/CRT. When α-glucosidase II removes the final glucose, the glycoprotein dissociates from CNX/CRT. The protein then either (A) leaves the ER, if it is folded properly or forms the correct complex to acquire a functional conformation, or (B) is recognized, and reglucosylated by UDP-glucose:glycoprotein glycoprotein glucosyltransferase (UGGT), if the protein is partially malfolded, thus permitting it to reenter another CNX/CRT cycle, or (C) is retrotranslocated from the ER into the cytosol for degradation (ERAD), if the protein folding state is not recognized by UGGT. The (C) process is guided by the trimming of α1,2-linked mannose residues by EDEM1/3/MAN1B1/Golgi α-mannosidase I, and the recognition of the exposed α1,6-linked mannose by OS-9/XTP-3B. In pathway (A), lectins such as ERGIC-53 serve as a cargo receptor to facilitate the exit of glycoproteins to their respective destination. Glycoproteins without the correct processing of N-glycans can sometimes still exit the ER; in such cases there are several back-up systems to correct the problem. For example, VIP36 may return proteins with immature glycans back to the ER to allow them more time to fold properly, or endo-α-1,2-mannosidase (not shown in this figure) may remove the improper Glc residue(s) and the first mannose of the A branch, to assist N-glycans to mature correctly. In pathway (C), aberrant glycoproteins, which are disposed of into the cytosol through retrotranslocation-specific channels (“retrotranslocons”), are recognized by an SCFFbs ubiquitin ligase complex for polyubiquitination or are deglycosylated by PNGase, and the proteins are ultimately degraded by 26S proteasomes. Note that a part of this scheme is still hypothetical and not all the processes have been unequivocally confirmed. For more details, see the text.
